Antioxidant activity and chemoprotective effect of Moringa oleifera Lam. leaf infusion against methotrexate-induced damage in mice
Antioxidant activity and chemoprotective effect of Moringa oleifera Lam. leaf infusion against methotrexate-induced damage in mice. Matheus Cavalcanti de Barros, et al. Toxicol Rep. 2025 Jun;14(NA). PMC11982052, F1

The Methotrexate metabolic pathway
